# CREBBP
Type: protein
Organism: Homo sapiens
Identifier: Q92793
Protein name: Histone lysine acetyltransferase CREBBP

Curated causal relations that act on it:
CHUK (Inhibitor of nuclear factor kappa-B kinase subunit alpha) up-regulates CREBBP by binding.
  Evidence (PMID 12789342; Homo sapiens): Ikk-alpha interacts with creb-binding protein and in conjunction with rel a is recruited to nf-kappab-responsive promoters and mediates the cytokine-induced phosphorylation and subsequent acetylation of specific residues in histone h3.

RELA (Transcription factor p65) up-regulates CREBBP by binding; target in CBP/p300.
  Evidence (PMID 10207072; Homo sapiens): Both p53 and rela(p65) interact with the transcriptional coactivator proteins p300 and creb-binding protein (cbp), and we demonstrate that these results are consistent with competition for a limiting pool of p300/cbp complexes in vivo.

RUNX2 (Runt-related transcription factor 2) up-regulates CREBBP by binding.
  Evidence (PMID 20551513; Homo sapiens): Mechanistic analysis revealed that the tak1-mkk3/6-p38 mapk axis phosphory-lated runx2, promoting its association with the coac-tivator creb-binding protein (cbp), which is re-quired to regulate osteoblast genetic programs.

CAMK4 (Calcium/calmodulin-dependent protein kinase type IV) up-regulates the activity of CREBBP by phosphorylation at Ser302 (PQLASKQsMVNSLPT).
  Evidence (PMID 11970865; neuron): Ser301 of CBP was identified as a major target of CaMKIV phosphorylation in vitro and in vivo. CaM kinase inhibitors attenuated phosphorylation at Ser301 and blocked CBP-dependent transcription. Additionally, mutation of Ser301 impaired NMDA- and CaMKIV-stimulated transcription. These findings demonstrate that activity-induced CaMKIV signaling contributes to CREB/CBP-dependent transcription by phosphorylating CBP at Ser301.

CHUK (Inhibitor of nuclear factor kappa-B kinase subunit alpha) up-regulates CREBBP by phosphorylation at Ser1382 (MKSRFVDsGEMSESF), Ser1386 (FVDSGEMsESFPYRT).
  Evidence (PMID 17434128; Homo sapiens, lung cancer cell): Phosphorylation of cbp by ikkalpha promotes cell growth by switching the binding preference of cbp from p53 to nf-kappabhere, we show that ikkalpha phosphorylates cbp at serine 1382 and serine 1386 and consequently increases cbp's hat and transcriptional activities

HIPK2 (Homeodomain-interacting protein kinase 2) up-regulates the activity of CREBBP by phosphorylation.
  Evidence (PMID 26247811; Homo sapiens): Moreover, we show that HIPK2 strongly potentiates the transcriptional activity of CREB-binding protein. We show that HIPK2 interacts with and phosphorylates several regions of CBP.

NLK (Serine/threonine-protein kinase NLK) up-regulates the activity of CREBBP by phosphorylation.
  Evidence (PMID 14720327; Homo sapiens): In vitro kinase assay showed that NLK could phosphorylate the C-terminal domain of CBP.

SS18L1 (Calcium-responsive transactivator) up-regulates CREBBP by relocalization.
  Evidence (PMID 15488321; Homo sapiens, neuron): The calcium-responsive transactivator recruits creb binding protein to nuclear bodies.

EID1 (EP300-interacting inhibitor of differentiation 1) down-regulates the activity of CREBBP by binding.
  Evidence (PMID 11073989): Here, we show that EID-1 is a potent inhibitor of differentiation and link this activity to its ability to inhibit p300 (and the highly related molecule, CREB-binding protein, or CBP) histone acetylation activity.

KHDRBS1 (KH domain-containing, RNA-binding, signal transduction-associated protein 1) down-regulates the activity of CREBBP by binding.
  Evidence (PMID 12496368; Homo sapiens, MCF-7 cell): These results suggest that Sam68 and CBP interact in vivo in a manner dependent on the FXE/DXXXL motif. Sam68 Represses CBP-dependent Transcriptional Activation

PRKCA (Protein kinase C alpha type) down-regulates CREBBP by phosphorylation.
  Evidence (PMID 20577053; Homo sapiens): The action of metformin was shown to be mediated through activation of apkc?/?, Which phosphorylates cbp at ser436, and disrupts the transcriptionally active creb-cbp-crtc2 complex,

PRKCD (Protein kinase C delta type) acts, with unknown effect, on CREBBP by phosphorylation at Ser437 (CLPLKNAsDKRNQQT).
  Evidence (PMID 11463380): This study demonstrates that transcriptional control of mitogen-responsive genes by AP-1 and Pit-1 response elements involves direct phosphorylation of CBP and that growth factor–dependent phosphorylation of CBP within the GF box is indispensable for signaling via these sites.